Organism: Homo sapiens
Source: CollecTRI2 (part 3 of 3)
Regulator class: DNA-binding transcription factor
Content: signed links from curated resources and from text mining of abstracts (ExTRI2); counts in brackets are statements of an increase or a decrease

Repressed targets, continued:
- FOXA1 (forkhead box A1): TFactS
- RGN (regucalcin): TRRUST, TFactS; PMID 21526343
- POLB (DNA polymerase beta): TFactS, DoRothEA_A (0 up, 2 down)
- TNFSF11 (TNF superfamily member 11): CytReg (0 up, 2 down); PMID 16052479
- CDK6 (cyclin dependent kinase 6): TRRUST, DoRothEA_A (0 up, 2 down); PMID 11297539
- TGM3 (transglutaminase 3): TFactS
- PDGFB (platelet derived growth factor subunit B): TRRUST, TFactS, NTNU Curated, DoRothEA_A (0 up, 3 down); PMID 22415074, 11967988
- PMEPA1 (prostate transmembrane protein, androgen induced 1): GEREDB; PMID 18174752
- P2RX4 (purinergic receptor P2X 4): TRRUST, GEREDB; PMID 11299224
- RHO (rhodopsin): SIGNOR, GEREDB (2 up, 1 down); PMID 15781457
- EPAS1 (endothelial PAS domain protein 1): ExTRI2, NTNU Curated; PMID 17202795, 16394508, 29784889
- CDH3 (cadherin 3): TRRUST, NTNU Curated, DoRothEA_A; PMID 19882246
- PRKCE (protein kinase C epsilon): TRRUST, DoRothEA_A (0 up, 2 down); PMID 24825907
- CLMP (CXADR like cell adhesion molecule): GEREDB; PMID 17620326
- ITGAV (integrin subunit alpha V): TRRUST, TFactS, NTNU Curated, DoRothEA_A (2 up, 2 down); PMID 23319049, 12136940, 23345412
- SLC25A5 (solute carrier family 25 member 5): GEREDB, NTNU Curated, DoRothEA_A (1 up, 1 down); PMID 8702555, 10393330, 11683873, 10657244
- PDGFRA (platelet derived growth factor receptor alpha): NTNU Curated (1 up, 4 down); PMID 14593115
- ITGB3 (integrin subunit beta 3): TRRUST; PMID 23319049
- KRT14 (keratin 14): TRRUST; PMID 22911849
- CGB3 (chorionic gonadotropin subunit beta 3): NTNU Curated; PMID 10551788
- STC1 (stanniocalcin 1): ExTRI2, NTNU Curated (0 up, 6 down); PMID 21465530
- KCTD13 (potassium channel tetramerization domain containing 13): GEREDB; PMID 15757666
- USP22 (ubiquitin specific peptidase 22): NTNU Curated (0 up, 2 down); PMID 23300749
- SERPINA1 (serpin family A member 1): GEREDB; PMID 11967987, 19758310, 11481261
- MIR200B (microRNA 200b): ExTRI2; PMID 25279705
- ID4 (inhibitor of DNA binding 4): TRRUST; PMID 9516472
- CSF1 (colony stimulating factor 1): CytReg, NTNU Curated (1 up, 1 down); PMID 8407965, 9819371
- RECK (reversion inducing cysteine rich protein with kazal motifs): ExTRI2, TRRUST, NTNU Curated (1 up, 4 down); PMID 17828469, 16377629, 14614450, 15093608, 28134767, 24532189
- CCNA2 (cyclin A2): TRRUST; PMID 18368381
- BMP4 (bone morphogenetic protein 4): ExTRI2, NTNU Curated (2 up, 1 down); PMID 21411747, 17350185
- CETP (cholesteryl ester transfer protein): TRRUST, TFactS, DoRothEA_A (1 up, 2 down); PMID 10669650, 12730302
- MICB (MHC class I polypeptide-related sequence B): TRRUST, NTNU Curated (1 up, 1 down); PMID 19139882, 23527639
- PTEN (phosphatase and tensin homolog): TRRUST, NTNU Curated (0 up, 4 down); PMID 22030357, 23104175, 22810004
- ABCC1 (ATP binding cassette subfamily C member 1 (ABCC1 blood group)): TRRUST, TFactS, NTNU Curated, DoRothEA_A (1 up, 2 down); PMID 23765166, 9865734
- AHR (aryl hydrocarbon receptor): ExTRI2, TRRUST, TFactS, DoRothEA_A (2 up, 2 down); PMID 16410262, 22728919, 26370050
- NGFR (nerve growth factor receptor): TFactS; PMID 20100814
- SERPINA5 (serpin family A member 5): NTNU Curated; PMID 9601089
- TP53 (tumor protein p53): ExTRI2, TFactS, DoRothEA_A (1 up, 1 down); PMID 30691044
- WNT4 (Wnt family member 4): ExTRI2; PMID 34268302
- EPHX2 (epoxide hydrolase 2): NTNU Curated; PMID 20888937
- GDF5 (growth differentiation factor 5): TRRUST, NTNU Curated; PMID 24861163, 23825960
- POR (cytochrome p450 oxidoreductase): TRRUST, SIGNOR (3 up, 1 down); PMID 8660656, 10864447, 21900384
- ERCC3 (ERCC excision repair 3, TFIIH core complex helicase subunit): NTNU Curated; PMID 11278765
- FGFR1 (fibroblast growth factor receptor 1): TRRUST, TFactS, NTNU Curated; PMID 23569208, 15811856
- CEBPA (CCAAT enhancer binding protein alpha): NTNU Curated (0 up, 2 down); PMID 10373535
- PLK4 (polo like kinase 4): NTNU Curated; PMID 15967108
- SCD (stearoyl-CoA desaturase): NTNU Curated; PMID 20109524
- CYP1B1 (cytochrome P450 family 1 subfamily B member 1): ExTRI2, HTRI, TRRUST, SIGNOR, DoRothEA_A (4 up, 1 down); PMID 12801909, 29473798
- HYAL1 (hyaluronidase 1): TRRUST, SIGNOR (0 up, 4 down); PMID 18718911
- WIF1 (Wnt inhibitory factor 1): ExTRI2, TRRUST (1 up, 1 down); PMID 18701434
- PRKCA (protein kinase C alpha): NTNU Curated; PMID 15563462
- SRC (SRC proto-oncogene, non-receptor tyrosine kinase): TRRUST, NTNU Curated, DoRothEA_A (1 up, 1 down); PMID 19112177, 10625617
- SP4 (Sp4 transcription factor): TFactS
- COX17 (cytochrome c oxidase copper chaperone COX17): TFactS, GEREDB (1 up, 1 down); PMID 11997103
- HDC (histidine decarboxylase): NTNU Curated (1 up, 5 down); PMID 14670968, 16357063, 17827213
- CXCL2 (C-X-C motif chemokine ligand 2): CytReg, GEREDB, NTNU Curated (1 up, 1 down); PMID 15666090
- KEL (Kell metallo-endopeptidase (Kell blood group)): TFactS
- SLC4A7 (solute carrier family 4 member 7): ExTRI2, NTNU Curated (0 up, 2 down); PMID 24088818
- ITGA2B (integrin subunit alpha 2b): TFactS, NTNU Curated (0 up, 2 down); PMID 9488704
- SLC29A1 (solute carrier family 29 member 1 (Augustine blood group)): TRRUST, NTNU Curated; PMID 18064606, 19193655
- MYB (MYB proto-oncogene, transcription factor): HTRI, NTNU Curated (1 up, 1 down); PMID 7559553
- CTNND1 (catenin delta 1): NTNU Curated; PMID 21336985
- MAZ (MYC associated zinc finger protein): NTNU Curated; PMID 12684688
- CCNB1 (cyclin B1): GEREDB, NTNU Curated (0 up, 2 down); PMID 15737644, 15710382
- MYH11 (myosin heavy chain 11): TFactS, NTNU Curated; PMID 15486317
- CIC (capicua transcriptional repressor): TRRUST, NTNU Curated; PMID 18706393, 23370576
- COL1A1 (collagen type I alpha 1 chain): ExTRI2, HTRI, TRRUST, TFactS, DoRothEA_A (0 up, 2 down); PMID 17698844, 10082137, 10091149, 10775443, 12138160, 16564026, 7504695, 7590335 and 3 more
- HAS2 (hyaluronan synthase 2): TRRUST, GEREDB, NTNU Curated; PMID 21795679, 16603733
- TICAM1 (TIR domain containing adaptor molecule 1): TRRUST; PMID 14960149
- SLC4A2 (solute carrier family 4 member 2): ExTRI2, TRRUST, NTNU Curated; PMID 23121767, 9027488
- TAGLN (transgelin): TFactS, GEREDB; PMID 15486317
- PEMT (phosphatidylethanolamine N-methyltransferase): TFactS; PMID 20150657
- MTTP (microsomal triglyceride transfer protein): GEREDB; PMID 10638196
- EGFR (epidermal growth factor receptor): HTRI, TRRUST, TFactS, GEREDB, NTNU Curated, DoRothEA_A (2 up, 2 down); PMID 16087726, 10830317, 18202149, 18575762, 19538880, 21464950, 20407012, 18391986 and 2 more
- APEX1 (apurinic/apyrimidinic endodeoxyribonuclease 1): TRRUST, TFactS, DoRothEA_A (0 up, 2 down); PMID 18208837, 7534297
- WEE1 (WEE1 G2 checkpoint kinase): NTNU Curated; PMID 15735666
- CDKN2B (cyclin dependent kinase inhibitor 2B): ExTRI2, HTRI, TRRUST, SIGNOR, NTNU Curated, DoRothEA_A (2 up, 2 down); PMID 10649433, 7592908, 11013220, 16298343, 20121949
- CRMP1 (collapsin response mediator protein 1): TRRUST, TFactS, DoRothEA_A (0 up, 2 down); PMID 18524846
- FST (follistatin): NTNU Curated; PMID 18768463
- COL10A1 (collagen type X alpha 1 chain): GEREDB, NTNU Curated; PMID 9497390, 15849196
- NTRK1 (neurotrophic receptor tyrosine kinase 1): NTNU Curated; PMID 21123453
- ILK (integrin linked kinase): NTNU Curated; PMID 24361375
- SFTPB (surfactant protein B): HTRI, GEREDB, NTNU Curated (2 up, 1 down); PMID 10710519, 20418387, 9006959
- S100A6 (S100 calcium binding protein A6): GEREDB; PMID 18714402
- ACLY (ATP citrate lyase): TFactS, GEREDB; PMID 11989980

Targets with no sign in the literature, given a positive sign by the database's default rules (386):
- SNRPN: TRRUST; PMID 16116039
- SDC4: ExTRI2; PMID 27600876
- MYBL1: TRRUST, TFactS, DoRothEA_A; PMID 10951586
- INPP5J: TRRUST, NTNU Curated; PMID 23443536
- IGFBP7: GEREDB; PMID 11112448
- AVP: TFactS
- INPPL1: ExTRI2; PMID 28117748
- HOXA10: ExTRI2; PMID 17311863
- RCN2: ExTRI2; PMID 34004559
- RAG2: TFactS
- PREX1: NTNU Curated; PMID 21636851
- RPL10: TFactS
- COL5A1 (collagen type V alpha 1 chain): HTRI; PMID 7646438
- ETS2: NTNU Curated, DoRothEA_A; PMID 20045441
- TPK1: NTNU Curated; PMID 16262001
- MB: GEREDB; PMID 20675543
- LSP1: TRRUST; PMID 9257843
- ST6GALNAC3: NTNU Curated; PMID 10731711
- KCNA5: NTNU Curated; PMID 17660393
- SLC6A3: TFactS
- CD83: TRRUST, TFactS, DoRothEA_A; PMID 12182451
- POLE2: TRRUST, GEREDB; PMID 11433027
- NFATC2: GEREDB; PMID 15743762
- C1QBP: HTRI, TRRUST, DoRothEA_A; PMID 11278463
- LOXL2: ExTRI2; PMID 34765294, 30976063
- FBP1: TRRUST, TFactS; PMID 11023824
- DCTN6: ExTRI2; PMID 24858379
- KCTD10 (potassium channel tetramerization domain containing 10): ExTRI2, HTRI, GEREDB; PMID 19154347
- COQ8A: TFactS
- PLAAT1: GEREDB; PMID 12054540
- CCK: HTRI, TRRUST, DoRothEA_A; PMID 8561897
- BAG2: TRRUST; PMID 22146591
- GCNT1: HTRI; PMID 17530395
- ACSBG1: GEREDB; PMID 16125341
- CD19 (CD19 molecule): HTRI, TFactS, DoRothEA_A; PMID 9233624
- FURIN: HTRI, TFactS, DoRothEA_A; PMID 8132667
- PDE6B: TRRUST; PMID 11438531
- APOBEC3G: NTNU Curated; PMID 17517765
- LCP1: TFactS
- C4B: TRRUST, NTNU Curated; PMID 9574539
- NR4A1: TRRUST; PMID 8961265
- GUCY1A1: GEREDB; PMID 17170090
- ITGAX: HTRI, TRRUST, DoRothEA_A; PMID 8649405, 7678251
- H3-3A: GEREDB; PMID 12909349
- MPG: TRRUST, TFactS, DoRothEA_A; PMID 10563836
- CXADR: TRRUST; PMID 22190856
- ARNT: NTNU Curated; PMID 14529614
- CDC42BPG: TRRUST; PMID 15194684
- PTN (pleiotrophin): TRRUST, DoRothEA_A; PMID 10962555
- HOXB7: TRRUST, TFactS, DoRothEA_A; PMID 12697323
- CHRNA3: TFactS
- PTPA: NTNU Curated; PMID 22827437
- CASP3: TRRUST, TFactS, NTNU Curated; PMID 11773055
- DRD1: TFactS, NTNU Curated; PMID 10984499
- MIR92B: ExTRI2; PMID 29972923
- NPM3 (nucleophosmin/nucleoplasmin 3): NTNU Curated; PMID 23018034
- COMT: TFactS
- REL: TFactS, DoRothEA_A
- POLI: NTNU Curated; PMID 22509890
- SCT (secretin): HTRI, TRRUST, NTNU Curated, DoRothEA_A; PMID 15118068, 17875929
- DDB2: TRRUST; PMID 12527763
- GH2: TRRUST, TFactS, DoRothEA_A; PMID 1427648
- GATA6: GEREDB; PMID 14988427
- FES (FES proto-oncogene, tyrosine kinase): TRRUST, TFactS, DoRothEA_A; PMID 8657143
- PENK: TFactS
- PLAC1: TRRUST, GEREDB; PMID 19652226
- TP53BP1: ExTRI2; PMID 33125142
- F2R: ExTRI2, HTRI, TRRUST, NTNU Curated, DoRothEA_A; PMID 12975361, 9494121
- MIR335: ExTRI2; PMID 31983431
- UCP1: TFactS
- BSX: NTNU Curated; PMID 17944879
- KIF2A: TFactS
- POMC: ExTRI2, TFactS, NTNU Curated; PMID 19049975, 23958347, 25510553
- NAPEPLD (N-acyl phosphatidylethanolamine phospholipase D): NTNU Curated; PMID 21233218
- NEU3: NTNU Curated; PMID 20518744
- HBZ: TRRUST, TFactS, DoRothEA_A; PMID 22696638
- PDHA1: TRRUST, TFactS, DoRothEA_A; PMID 8476854
- BTK: TRRUST, TFactS, DoRothEA_A; PMID 10362515
- PTGES: TRRUST, GEREDB; PMID 20688046, 12818425
- COL4A2: TFactS
- SLC2A3: HTRI; PMID 17920708
- GATA3: TRRUST, NTNU Curated; PMID 15486968
- NOX4: HTRI; PMID 21235713
- COMP: TRRUST; PMID 11223338
- STK39: ExTRI2; PMID 34281492
- REST: NTNU Curated; PMID 21179468
- TF: TRRUST, NTNU Curated; PMID 8548503, 9198250
- FOXP3: IntAct; PMID 19109157
- MAPT: ExTRI2; PMID 23435408
- ADH6: TRRUST, TFactS, DoRothEA_A; PMID 12004059
- MLXIPL: ExTRI2; PMID 27194471
- BHLHA15: TFactS
- ALB: TFactS
- FGL2: TRRUST, TFactS, DoRothEA_A; PMID 11170750
- GM2A: TRRUST; PMID 10987359
- FGFBP1 (fibroblast growth factor binding protein 1): TRRUST; PMID 10871606
- RRM2: NTNU Curated; PMID 11978967
- RB1CC1: TFactS
- HTR3A: TFactS
- GJB1: TFactS
- OSMR: ExTRI2; PMID 32615164
- FUT4: ExTRI2, TRRUST; PMID 23959823, 26427350
- BRCA1: TRRUST, NTNU Curated, DoRothEA_A; PMID 19466541, 15252835, 17373631, 18377656
- HLA-G: TRRUST, TFactS, DoRothEA_A; PMID 11137218
- SNAPC1: TRRUST; PMID 9644240
- ELF3: ExTRI2; PMID 35607962
- MSH6: NTNU Curated; PMID 14585961
- ALMS1: GEREDB; PMID 20381594
- PROS1: GEREDB; PMID 14652633, 20200160
- CHRND: TFactS
- KIRREL2: HTRI; PMID 19703278
- NPY: TRRUST, TFactS, DoRothEA_A; PMID 2376581, 12760745
- LMX1A (LIM homeobox transcription factor 1 alpha): ExTRI2; PMID 24018208
- VDR: TRRUST, DoRothEA_A; PMID 15664452
- ADH1B: GEREDB; PMID 1446829
- FLI1: ExTRI2; PMID 34345016
- SQSTM1: TRRUST; PMID 9762895
- NCAM1 (neural cell adhesion molecule 1): TFactS
- HDAC1: TFactS
- TPM2: GEREDB; PMID 8044694
- CPS1: TFactS
- CASP9: TFactS
- AKR1B1: TFactS
- ALPL: TFactS
- MCTS1: TRRUST, TFactS, DoRothEA_A; PMID 12938157
- CD163: TRRUST, TFactS, DoRothEA_A; PMID 10725797
- PPARA: NTNU Curated; PMID 24451878
- BGLAP: GEREDB; PMID 11684680
- PKLR: TFactS
- SRY: TRRUST; PMID 9582429
- COL18A1: TRRUST, TFactS, DoRothEA_A; PMID 11093745
- SHMT2: ExTRI2; PMID 35249365
- MNDA: TRRUST, DoRothEA_A; PMID 8809111
- DLEC1: HTRI; PMID 19116449
- TTR: TFactS
- HMBS: NTNU Curated; PMID 8385011
- NEAT1: ExTRI2; PMID 37017669
- CKB: TFactS
- SGPL1: TRRUST; PMID 21184844
- TFAP2C: NTNU Curated; PMID 12801994
- CRYGS: ExTRI2; PMID 24706897
- PKD1: GEREDB; PMID 18922886
- DDB1: TRRUST; PMID 12527763
- CEACAM1: HTRI; PMID 21050451
- PADI4: HTRI; PMID 17456793
- KAT5: TFactS
- CEACAM5 (CEA cell adhesion molecule 5): TFactS, NTNU Curated; PMID 7641207
- RPL15: TFactS
- NOL7: HTRI, TRRUST, DoRothEA_A; PMID 20206243
- SLC13A4: TRRUST, NTNU Curated; PMID 23485456
- CDH5 (cadherin 5): TFactS
- SLC31A1: ExTRI2, TRRUST, NTNU Curated; PMID 20159940, 22172574, 30195880
- SLC5A2: NTNU Curated; PMID 20060848
- DAGLA: ExTRI2; PMID 19798744
- C4A: TRRUST, TFactS; PMID 9574539
- GH1: TFactS, NTNU Curated; PMID 10698168
- PTGER2: TFactS
- HDAC7: ExTRI2, NTNU Curated; PMID 20889501
- TNNI3: TRRUST; PMID 10652194
- PRDM1: NTNU Curated; PMID 18604866
- SCNN1B: TRRUST; PMID 11934701
- GYPC: TFactS
- GSPT1: TRRUST; PMID 22580340
- GNRH1: TFactS; PMID 16139796
- NR3C2: NTNU Curated; PMID 8961265
- GUCY2C: TFactS
- ASPH: HTRI; PMID 17681019
- CPT1B: TFactS
- HTR7 (5-hydroxytryptamine receptor 7): GEREDB; PMID 17321075
- PGLYRP2: TRRUST; PMID 16714290
- AACS: ExTRI2; PMID 20102333
- TFPI2: TRRUST, TFactS, DoRothEA_A; PMID 12446683
- NT5E: TRRUST; PMID 10428853
- SPIDR (scaffold protein involved in DNA repair): TFactS
- NAB2: HTRI; PMID 16260776
- CD28: TRRUST, TFactS, DoRothEA_A; PMID 10510368
- CCNA1: HTRI, DoRothEA_A; PMID 10196209
- RBP1: TFactS
- AP2B1: ExTRI2; PMID 12433834
- ODC1: TRRUST, TFactS, NTNU Curated, DoRothEA_A; PMID 10448078, 8132514, 9115370
- CCKBR: GEREDB; PMID 17889508
- SLC25A20: TRRUST; PMID 21130740
- CTSB: TRRUST; PMID 10701774
- COL7A1: HTRI, TRRUST, GEREDB, DoRothEA_A; PMID 9092567, 10980546
- KDM5B: NTNU Curated; PMID 24481781
- SSTR2: TFactS
- EDF1: GEREDB; PMID 16567061
- H1-6: GEREDB; PMID 12210738
- SLC5A5: NTNU Curated; PMID 12475396
- USP7: TRRUST; PMID 7642633
- C1QTNF3: GEREDB, NTNU Curated; PMID 15157741
- SCGB1A1: TFactS, GEREDB; PMID 9545321
- RGL3 (ral guanine nucleotide dissociation stimulator like 3): TFactS
- PNOC (prepronociceptin): HTRI, TRRUST, GEREDB, DoRothEA_A; PMID 12062800
- LMO4: TRRUST; PMID 23291272
- IGFBP4: HTRI, TRRUST, DoRothEA_A; PMID 10342835
- JAM2: GEREDB; PMID 19164472
- SPINK1: TFactS
- PTK6: HTRI, TRRUST, DoRothEA_A; PMID 11997104
- ARG1: TFactS, GEREDB; PMID 15465791
- NEFM: TFactS
- CDH2: TRRUST; PMID 15541732
- AGXT: TFactS, GEREDB; PMID 12169688
- IL3: TRRUST, DoRothEA_A; PMID 8454603
- CYP21A2: TFactS
- CALCR: ExTRI2; PMID 36776364
- OAT: TRRUST; PMID 2373169
- PGK1 (phosphoglycerate kinase 1): ExTRI2; PMID 3440520
- PECAM1: NTNU Curated; PMID 8955189
- LTF (lactotransferrin): TRRUST, TFactS, DoRothEA_A; PMID 10845904
- ME1: TRRUST, NTNU Curated; PMID 9872397, 7784173
- EGF: TRRUST; PMID 2833511
- APAF1 (apoptotic peptidase activating factor 1): TRRUST; PMID 15972851
- SLC5A1: ExTRI2, TFactS, NTNU Curated; PMID 10762614, 18339704, 20060848, 20073493, 20600102
- BMP7: GEREDB, NTNU Curated; PMID 20375015
- KLK1: NTNU Curated; PMID 8526898
- AMACR: TRRUST, NTNU Curated; PMID 19148275
- CDK5R2: NTNU Curated; PMID 19437621
- UBE2L3: TFactS
- ACVRL1: TRRUST, GEREDB; PMID 20587022
- COL5A3: GEREDB; PMID 20424664
- NOS1: TRRUST; PMID 12237165
- MMP12: TFactS
- EMB: GEREDB; PMID 10580152
- OPRD1: GEREDB; PMID 11455020
- CD79B: TFactS
- USF1: TFactS
- DFFB: TFactS
- CLTC: ExTRI2; PMID 34185412
- AGT: TRRUST, TFactS, DoRothEA_A; PMID 12032593
- LGALS1: TFactS, GEREDB; PMID 9931450
- USP25: ExTRI2; PMID 36938736
- PEPD: ExTRI2; PMID 38159857
- PAQR6: ExTRI2; PMID 21988462
- CD9 (CD9 molecule): HTRI, TFactS, DoRothEA_A; PMID 8760289
- SMAD2: TFactS
- CYP7A1: TRRUST, TFactS, DoRothEA_A; PMID 9875228
- HSPA4: NTNU Curated; PMID 7553870
- COL4A1: TFactS
- STAT4: NTNU Curated; PMID 16301617
- IFI16: NTNU Curated; PMID 22291595, 9136080
- GALNS: TFactS
- DUOXA1: NTNU Curated; PMID 20060878
- PELO (pelota mRNA surveillance and ribosome rescue factor): TRRUST; PMID 17669516
- KCTD11: TRRUST, GEREDB; PMID 20591193
- SUMO3: NTNU Curated; PMID 21291420
- TGM4: TRRUST, TFactS, DoRothEA_A; PMID 10580145
- NTSR1: TFactS
- USP39: ExTRI2; PMID 34197957
- FOSB: NTNU Curated; PMID 21820506
- CYP3A4: ExTRI2, TRRUST, TFactS, DoRothEA_A; PMID 15100175, 30782853
- UGT1A8 (UDP glucuronosyltransferase family 1 member A8): TFactS
- SERPINB1: HTRI, NTNU Curated; PMID 10861849
- CYP3A5: ExTRI2, HTRI, TRRUST, DoRothEA_A; PMID 11485307
- LHX4: NTNU Curated; PMID 18053794
- NRGN: TFactS
- PAFAH1B1: TFactS
- CHRNB4 (cholinergic receptor nicotinic beta 4 subunit): TRRUST, TFactS, DoRothEA_A; PMID 10771000
- PRPH: TFactS, NTNU Curated; PMID 7622044
- TGM1: TFactS
- MALAT1: ExTRI2; PMID 28098894
- A4GALT: GEREDB; PMID 18757779
- H2AZ1: HTRI; PMID 7880446
- MCAM: GEREDB; PMID 10571724
- PRKCD: GEREDB; PMID 17109817
- DAG1: NTNU Curated; PMID 19657058
- KRT18: HTRI, TRRUST, TFactS, GEREDB, DoRothEA_A; PMID 7537848, 10094831
- THY1: TFactS
- RPS3A: TRRUST, DoRothEA_A; PMID 12463423
- CHAF1A: ExTRI2; PMID 30449701
- SLC26A2: TFactS
- BDKRB1: TRRUST; PMID 10842322
- GATA4: GEREDB; PMID 14988427
- KCNJ2 (potassium inwardly rectifying channel subfamily J member 2): GEREDB, NTNU Curated; PMID 9712915
- POLD2 (DNA polymerase delta 2, accessory subunit): TRRUST; PMID 10978529
- AHRR (aryl hydrocarbon receptor repressor): TFactS
- CSRP2: TFactS
- PLAA: TRRUST; PMID 18291623
- SNURF: TFactS
- SPI1: TFactS, DoRothEA_A
- PPP1R14A (protein phosphatase 1 regulatory inhibitor subunit 14A): NTNU Curated; PMID 22538237
- MBP: TFactS, NTNU Curated; PMID 20882567
- NKX2-1: HTRI, TRRUST, NTNU Curated, DoRothEA_A; PMID 10684967, 15264213
- MMP19: ExTRI2; PMID 26700939
- NES: TFactS, GEREDB; PMID 19245830
- PKM (pyruvate kinase M1/2): TFactS
- PSG5: ExTRI2; PMID 16563348
- TYMP: TRRUST; PMID 17805539
- TGFBR1: TFactS
- ACAN: TRRUST, TFactS, DoRothEA_A; PMID 12081893
- ST6GAL1: TRRUST; PMID 10814704
- XYLT1: ExTRI2, GEREDB, NTNU Curated; PMID 19762916, 30542210
- ADRB3: HTRI, TRRUST, DoRothEA_A; PMID 11316759
- GPR39: TRRUST; PMID 17488974
- ATF2 (activating transcription factor 2): TRRUST, TFactS, DoRothEA_A; PMID 2145272, 12760745
- GLP1R: TFactS
- ADRA1A (adrenoceptor alpha 1A): TRRUST, TFactS, DoRothEA_A; PMID 10520459
- POLG2: TFactS
- CYP2F1: HTRI, TRRUST, DoRothEA_A; PMID 15860659
- BAX: TRRUST, TFactS, DoRothEA_A; PMID 11278953, 11748232
- BACE2: TRRUST, GEREDB; PMID 15857888
- UGT8: HTRI, TFactS; PMID 15229398, 20100814
- ADAMTS1 (ADAM metallopeptidase with thrombospondin type 1 motif 1): NTNU Curated; PMID 19007777
- WAS: TRRUST; PMID 10066431
- EWSR1: ExTRI2; PMID 34345016
- GNRHR: TFactS
- MECP2: GEREDB; PMID 9160753
- IFNGR1: ExTRI2, TRRUST, DoRothEA_A; PMID 11477089, 22182699
- ISG20: TRRUST; PMID 10871365
- ETS1: TFactS, NTNU Curated; PMID 12706891, 8247540
- PADI2: GEREDB, NTNU Curated; PMID 15854045
- IL34: ExTRI2; PMID 36562687
- TGFB3: TFactS
- ADCY4: NTNU Curated; PMID 18388192
- UBC: HTRI, TRRUST, DoRothEA_A; PMID 19733223
- NQO2: HTRI, TRRUST, DoRothEA_A; PMID 15451063, 11154737
- AKR1B10 (aldo-keto reductase family 1 member B10): NTNU Curated; PMID 11145742
- TUG1: ExTRI2; PMID 35508523
- TOP2A (DNA topoisomerase II alpha): ExTRI2; PMID 12769819
- FLT1: NTNU Curated; PMID 17409437
- FGFR3: TRRUST; PMID 22334592
- CES1P1 (carboxylesterase 1 pseudogene 1): ExTRI2; PMID 18328811
- SLC1A3: NTNU Curated; PMID 20018729
- FBLN1: TRRUST; PMID 11829738
- PDE6A: TRRUST, DoRothEA_A; PMID 9770645
- ADAM8 (ADAM metallopeptidase domain 8): ExTRI2; PMID 34617574
- ECM1: GEREDB; PMID 9931498
- PRF1: TFactS
- HTR1A: TRRUST, TFactS, DoRothEA_A; PMID 8626793, 20100814
- UBE2B: NTNU Curated; PMID 18385908
- MTCH1 (mitochondrial carrier 1): TFactS
- S100A10: NTNU Curated; PMID 12801640
- DRD2: TFactS; PMID 20100814
- ADAR: TFactS
- UPK1B: HTRI; PMID 16354592
- CP: TFactS
- COPS5: NTNU Curated, Pavlidis2021; PMID 18593980
- TFF1: HTRI; PMID 15987735, 18543253, 15541729
- SERPINB2: TFactS
- HSPA8: TFactS
- CTSE: NTNU Curated; PMID 22134960
- TLR4: NTNU Curated; PMID 17233566
- SLC15A1: TRRUST; PMID 16616718
- ASPN (asporin): TRRUST; PMID 21528154
- CACUL1: ExTRI2; PMID 20005570
- CDKN2D: DoRothEA_A
- ADGRG7 (adhesion G protein-coupled receptor G7): ExTRI2; PMID 30598481
- AKAP12: NTNU Curated; PMID 17626016, 20568114
- MERTK: TFactS
- ELN: NTNU Curated; PMID 21880723
- FPGS: TRRUST; PMID 20072153
- MX2: NTNU Curated; PMID 24056275
- IMPDH2: TRRUST, TFactS, DoRothEA_A; PMID 7896827
- ULBP1: NTNU Curated; PMID 16901903
- COX6A1: TFactS, GEREDB; PMID 15276212
- KISS1R: GEREDB; PMID 20152817
- CRYAB: TFactS, GEREDB; PMID 17939115
- DMRT1: TRRUST; PMID 11870074
- ATM: TRRUST, NTNU Curated, DoRothEA_A; PMID 11466608, 15837784
- HOOK2: TFactS
- LTBP4 (latent transforming growth factor beta binding protein 4): TRRUST, NTNU Curated; PMID 23741501
- CBFB: TRRUST; PMID 9064279
- TRH (thyrotropin releasing hormone): TFactS
- MAML1: TFactS
- UGT2B15: TRRUST; PMID 20070244
- CHI3L1 (chitinase 3 like 1): TRRUST; PMID 12933821
- UCP2: NTNU Curated; PMID 24417972
- ITIH3: GEREDB, NTNU Curated; PMID 14557073
- WRN: TRRUST; PMID 11896071
- SLC39A1: TRRUST; PMID 19026724
- UGT1A10: TFactS
- TAT: TFactS
- SRSF7: NTNU Curated; PMID 23018034
- CYP27B1: TFactS
- DPYSL2: TRRUST, NTNU Curated; PMID 15207709
- TAC1: TFactS, NTNU Curated; PMID 20100814, 7632730
- IL2RB (interleukin 2 receptor subunit beta): TRRUST, TFactS, GEREDB, DoRothEA_A; PMID 9199305
- NFKB2: TRRUST, TFactS, DoRothEA_A; PMID 7541912
- AREG (amphiregulin): TRRUST, TFactS, DoRothEA_A; PMID 14742435
- PSAP: TFactS
- FABP6: TRRUST; PMID 11684682
- MAPK3: ExTRI2; PMID 16050810
- DKC1: TFactS, NTNU Curated; PMID 12137939
- MIOX: ExTRI2; PMID 28208054
- NDUFS8: HTRI, NTNU Curated; PMID 11955626
- FOLR2: NTNU Curated; PMID 16740727

Regulator: SP1 (Sp1 transcription factor)
